Caption: TGR5 signaling in hepatic metabolic regulation. (A) TGR5 signaling regulates glucose homeostasis by increasing GLP-1 secretion from enteroendocrine L cells [,] and energy expenditure in adipocytes []. TGR5 signaling also improves glucose tolerance through signaling in hepatocytes []. (B) TGR5 signaling decreases hepatic CYP8B1 expression, leading to a decrease in the production of 12-α-hydroxylated bile acids [,], and upregulates the alternative pathway of bile acid synthesis, thereby decreasing bile acid profile hydrophobicity [,]. (C) TGR5 signaling may protect against non-alcoholic fatty liver disease (NAFLD) by reducing hepatic cytokine expression in Kupffer cells [,] and decreasing hepatic lipid deposition [,], which together, attenuate hepatic insulin resistance. TGR5 signaling also decreases serum AST and ALT concentrations [], as well as hepatic fibrosis [], ultimately improving hepatic function. (D) TGR5-dependent improvements in glucose tolerance following bariatric surgery depend on surgery type. Vertical sleeve gastrectomy (VSG) results in decreased hepatic glucose production and inflammation, and increased hepatic insulin signaling [,]. Following gallbladder bile diversion to the ileum (GB-IL), there is no TGR5-dependent improvement in insulin sensitivity []. Roux-en-Y gastric bypass (RYGB) has no TGR5-dependent effect on glucose tolerance [].
Paper: TGR5 Signaling in Hepatic Metabolic Health. Marlena M. Holter, et al. Nutrients. 2020 Sep;12(9):2598. PMC7551395, F2
Pathway figure: TGR5 signaling in hepatic metabolic regulation
